MNXR177712: RXN0-5510.c

Reaction: diphosphate + 5'-Phospho-[mRNA] = mRNA + H2O
Not balanced or not checked.
Compounds:
- diphosphate (MNXM11; chebi:33019), HO7P2, charge -3, SMILES [H]OP(=O)([O-])OP(=O)([O-])[O-]
- 5'-Phospho-[mRNA] (MNXM12290; keggC:C20863), C15H26O19P3*3, charge 0, SMILES [*][C@@H]1O[C@H](COP(=O)(O)O[C@H]2[C@@H](O)[C@H]([*])O[C@@H]2COP(=O)(O)O[C@H]2[C@@H](O)[C@H]([*])O[C@@H]2COP(=O)(O)O)[C@@H](O)[C@H]1O
- mRNA (MNXM61508; chebi:33699)
- H2O (WATER; mnx:WATER), H2O, charge 0, SMILES [H]O[H]
EC numbers: 3.6.1.-

The same reaction in each source database:
- ModelSEED rxn26354 (RXN0-5510.c): H2O + mRNAs = PPi + mRNAs-with-5-monophosphate
